PI4KA
Type: protein
Organism: Homo sapiens
Identifier: P42356
Protein name: Phosphatidylinositol 4-kinase alpha

Targets:
PI4KA up-regulates the quantity of 1-phosphatidyl-1D-myo-inositol 4-phosphate (small molecule) by chemical modification. PMID 10101268
PI4KA up-regulates the quantity of ADP(3-) (small molecule) by chemical modification. PMID 10101268
PI4KA down-regulates the quantity of 1-phosphatidyl-1D-myo-inositol(1-) (small molecule) by chemical modification. PMID 10101268
PI4KA down-regulates the quantity of ATP(4-) (small molecule) by chemical modification. PMID 10101268